Text mining of the figure suggests these Homo sapiens genes: ALDH5A1, L2HGDH, ABAT, PDHA2, PDHA1, PDHB, GAD1, GAD2, ACSM4, ACSM3, ACSM1, ACSM2A, ACSM5, ACSM2B, ACADS, ALDH1B1, ALDH2, ALDH3A2, ALDH9A1, ALDH7A1, ECHS1, EHHADH, HADHA, HADH, BDH1, BDH2, AACS, ACAT1, ACAT2, HMGCS2, HMGCS1, OXCT1, OXCT2, HMGCL

Caption: Butanonate metabolic pathway (KEGG pathway hsa00650). The biochemical pathways involved in butanonate metabolism are depicted. Individual genes with at least nominal association (p < 0.05) with POAG are indicated by underlined red font and those with at least nominal association with NPG by italic red font. Genes associated with both POAG and NPG are underlined and italic red font. Actual p values are presented in . AKR1B10 (aldo–keto reductase1, B10) is part of an auxiliary pathway that impacts acetyl-CoA metabolism that is not shown in this figure
Paper: Hypothesis-independent pathway analysis implicates GABA and Acetyl-CoA metabolism in primary open-angle glaucoma and normal-pressure glaucoma. Jessica N. Cooke Bailey, et al. Hum Genet. ;133(10):1319-1330. PMC4273559, F3
Pathway figure: Butanonate metabolic pathway (KEGG pathway hsa00650)
